Reaction: N-Acylsphingosine + phosphocholine = Sphingomyelin + H2O
Not balanced or not checked.

The same reaction in each source database:
- KEGG: Sphingomyelin + H2O <=> N-Acylsphingosine + Choline phosphate

Names: sphingomyelin cholinephosphohydrolase; sphingomyelin phosphodiesterase
EC numbers: 3.1.4.12 (sphingomyelin phosphodiesterase)
Source identifiers: KEGG R02541
MetaNetX MNXR192104
